Organism: Mycolicibacterium smegmatis (strain ATCC 700084 / mc(2)155) (Mycobacterium smegmatis)

Member: Cobyric acid synthase, gene cobQ (MSMEG_2588), UniProt A0QVI7
  Function: Catalyzes amidations at positions B, D, E, and G on adenosylcobyrinic A,C-diamide. NH(2) groups are provided by glutamine, and one molecule of ATP is hydrogenolyzed for each amidation.
  Evidence for the pathway: by sequence model

Sub-pathway: adenosylcobalamin from cob(II)yrinate a,c-diamide
Step 7 of 7: Adenosylcobinamide-GDP ribazoletransferase, gene cobS (MSMEG_4277), UniProt A0R065, EC 2.7.8.26
  alpha-ribazole + adenosylcob(III)inamide-GDP = adenosylcob(III)alamin + GMP + H(+) [RHEA:16049]
  alpha-ribazole 5'-phosphate + adenosylcob(III)inamide-GDP = adenosylcob(III)alamin 5'-phosphate + GMP + H(+) [RHEA:23560]
  Cofactors: Mg(2+)
  Location: Cell membrane; Multi-pass membrane protein
  Evidence for the pathway: by sequence model

Pathway: adenosylcobalamin biosynthesis (cofactor biosynthesis) in Mycolicibacterium smegmatis (strain ATCC 700084 / mc(2)155) (Mycobacterium smegmatis).
